Relations of Homo sapiens IPMK in Comparative Toxicogenomics Database, through Pathway Commons
Pathway Commons computed the links between genes from records about chemicals. Many just mean that two genes share a chemical or a treatment in the cited papers.

IPMK has its state changed by AQP7 [PMID 11972053, 32406909]; AQP9 [PMID 11972053, 19341753, 32406909]; AS3MT [PMID 28537708, 32406909]; CTSL [PMID 23968587, 32406909]; GSTO1 [PMID 16930657, 32406909]; PNP [PMID 12928150, 19248796, 32406909]; SLCO1B1 [PMID 16479312, 32406909].
IPMK is affected by CGP 52608 [PMID 28238834]; Gold [PMID 25523186]; Lactic Acid [PMID 30851411]; N(alpha)-methyl-L-tryptophan [PMID 31054353]; aflatoxin B1 [PMID 27153756]; aflatoxin M1 [PMID 30928695]; all-trans-retinoic acid [PMID 21934132]; arsenite(3-) [PMID 32406909]; cisplatin [PMID 27594783]; copper(II) sulfate [PMID 19549813]; leflunomide [PMID 28988120]; perfluorooctane-1-sulfonic acid [PMID 27153767]; urethane [PMID 28818685].
IPMK is in a complex with G3BP1; RORA.